An enzyme

Reaction
- thymidylate + H2O = thymidine + phosphate

Reactions in KEGG
- dTMP + H2O <=> Thymidine + Orthophosphate (R01569)

Substrates
- thymidylate; H2O

Products
- thymidine; phosphate

The enzyme described above: thymidylate 5'-phosphatase
EC 3.1.3.35
Class: Hydrolases > Acting on ester bonds > Phosphoric-monoester hydrolases
Systematic name: thymidylate 5'-phosphohydrolase
Also called: thymidylate 5'-nucleotidase; deoxythymidylate 5'-nucleotidase; thymidylate nucleotidase; deoxythymidylic 5'-nucleotidase; deoxythymidylate phosphohydrolase; dTMPase

Comment
- Acts on 5-methyl-dCMP and on TMP, but more slowly than on dTMP.

History
- EC 3.1.3.35 created 1972

References
- Aposhian HV and Tremblay GY. Deoxythymidylate 5'-nucleotidase. Purification and properties of an enzyme found after infection of Bacillus subtilis with phage SP5C. J Biol Chem 241:5095-101 (1966) PMID:4958986
